Automatic matches of the figure's words to Homo sapiens gene names (unchecked): PKD1, PKD2, PTEN, PBK, MTOR, EIF4E

Caption: Mechanism of action of metformin. Metformin decreases protein synthesis and insulin signaling (IS) via the AMPK/Akt/mTOR pathway, it also inhibits the lipid and sterol biosynthetic pathways
Paper: The neurobiology of the Prader-Willi phenotype of fragile X syndrome. Zukhrofi Muzar, et al. Intractable Rare Dis Res. 2016 Nov;5(4):255-261. PMC5116860, F3
Pathway figure: Mechanism of action of metformin
